Organism: Homo sapiens

Regulation collected from pathway and interaction resources:
1. FOXF2 (Forkhead box protein F2) represses transcription of [this gene product] [TRRUST, DoRothEA confidence D; PMID 19562724]

Intercellular roles and location: intracellular

Target: MT1E
Identifier: P04732
Protein name: Metallothionein-1E